iAPECO1_1312: siderophore biosynthesis
Organism: Escherichia coli APEC O1
1 reaction and 1 gene.

- Isochorismate => Pyruvate + Salicylate in the cytosol. Salicylate synthase (EC 4.2.99.21), encoded by APECO1_RS10825.